MNXR101638: Mannosyl-oligosaccharide 1,2-alpha-mannosidase, Golgi apparatus

Reaction: D-mannose + (alpha-D-mannosyl)4-beta-D-mannosyl-diacetylchitobiosyl-L-asparagine (protein) = (alpha-D-mannosyl)5-beta-D-mannosyl-diacetylchitobiosyl-L-asparagine (protein) + H2O
Not balanced or not checked.

The same reaction in each source database:
- BiGG MM5ag (Mannosyl-oligosaccharide 1,2-alpha-mannosidase, Golgi apparatus): (alpha-D-mannosyl)4-beta-D-mannosyl-diacetylchitobiosyl-L-asparagine (protein) + D-Mannose = H2O H2O + (alpha-D-mannosyl)5-beta-D-mannosyl-diacetylchitobiosyl-L-asparagine (protein)
